MNXR106543: L-lysine-1,6-lactam lactamhydrolase

Reaction: L-lysine = L-2-aminohexano-6-lactam + H2O
Mass and charge balanced.
Compounds:
- L-lysine (MNXM1364268; chebi:32551), C6H15N2O2, charge 1, SMILES [NH3+]CCCC[C@H]([NH3+])C(=O)[O-]
- L-2-aminohexano-6-lactam (MNXM2386; chebi:58113), C6H13N2O, charge 1, SMILES [NH3+][C@H]1CCCCNC1=O
- H2O (WATER; mnx:WATER), H2O, charge 0, SMILES [H]O[H]
EC numbers: 3.5.2.11 (L-lysine-lactamase)

The same reaction in each source database:
- KEGG R00463 (L-lysine-1,6-lactam lactamhydrolase): L-Lysine 1,6-lactam + H2O <=> L-Lysine
- MetaCyc L-LYSINE-LACTAMASE-RXN: (S)-2-aminohexano-6-lactam + H2O => L-lysine
- Rhea 21388: L-2-aminohexano-6-lactam + H2O = L-lysine
- ModelSEED rxn00323 (L-Lysine-1,6-lactam lactamhydrolase; L-alpha-aminocaprolactam hydrolase; L-lysinamidase; L-lysine-1,6-lactam lactamhydrolase; L-lysine-lactamase; R00463): H2O + L-Lysine 1,6-lactam = L-Lysine
